alpha-Arbutin Drug Metabolism (SMP0130612, PW132280)

Organism: Homo sapiens
Category: Metabolite Pathway / Metabolic

Description:
alpha-Arbutin is a drug that is not metabolized by the human body as determined by current research and biotransformer analysis. alpha-Arbutin passes through the liver and is then excreted from the body mainly through the kidney.

Proteins:
Solute carrier organic anion transporter family member 1B1 (SLCO1B1, Q9Y6L6)

Compounds and other labels in the diagram:
Liver

References:
PMID 29126136, PMID 10358072, PMID 10601278, PMID 10644574